# PLG
Type: protein
Organism: Homo sapiens
Identifier: P00747
Protein name: Plasminogen

Curated causal relations that act on it:
1. PLAT (Tissue-type plasminogen activator) up-regulates the activity of PLG by binding.
  Evidence (PMID 1447176; Homo sapiens, blood plasma): The conversion of plasminogen to plasmin can occur by several different mechanisms, but it appears that the most important in uiuo activator is tPA (2). tPA, M, = 70,000, is present in plasma as a single-chain serine protease, but proteolytic cleavage of the Agr275-Ile276 bond in tPA by plasmin yields a disulfide-linked two-chain enzyme
2. SRF (Serum response factor) increases the expression of PLG by transcriptional regulation (indirect).
  Evidence (PMID 15514113; Homo sapiens): We previously demonstrated that serum response factor (SRF), a critical smooth muscle transcription factor, is highly expressed in LAM cells. Here we show that a high SRF level alters the plasminogen (Plg) system. Specifically, overexpression of SRF in human lung fibroblasts upregulated urokinase-type plasminogen activator (uPA) and its substrate Plg, whereas it downregulated plasminogen activator inhibitor (PAI)-1.